# Oxiconazole nitrate
KEGG compound C08075

Properties:
  Formula: C18H13Cl4N3O. HNO3
  Exact mass: 489.9769
  Mol weight: 492.13

Comment:
  Same as: D00885

Cross-references:
  CAS: 64211-46-7
  PubChem: 10275
  ChEBI: 7826
  NIKKAJI: J245.483A
